Reaction: nisin (MNXM1105040) [side 1] + H(+) (MNXM1) [side 2] + ADP (MNXM40333) [side 2] + phosphate (MNXM9) [side 2] = nisin (MNXM1105040) [side 2] + ATP (MNXM3) [side 2] + H2O (WATER) [side 2]
Mass and charge balanced. Transport between compartments.
Compounds:
- nisin (MNXM1105040; metacycM:CPD-12301), C143H234N42O37S7, charge 4, SMILES C=C(NC(=O)C(NC(=O)C(CC1=CN=CN1)NC(=O)C(NC(=O)C(CO)NC(=O)C1CSC(C)C2NC(=O)C(C)NC(=O)C(NC(=O)C(CCCC[NH3+])NC(=O)C(CCSC)NC(=O)C(CC(N)=O)NC(=O)C3CSC(C)C(NC(=O)C(CCCC[NH3+])NC(=O)C4CSC(C)C(NC(=O)C5CSCC(NC(=O)/C(=C/C)NC(=O)C([NH3+])C(C)CC)C(=O)NC(C(C)CC)C(=O)NC(=C)C(=O)NC(CC(C)C)C(=O)N5)C(=O)N5CCCC5C(=O)NCC(=O)N4)C(=O)NCC(=O)NC(C)C(=O)NC(CC(C)C)C(=O)NC(CCSC)C(=O)NCC(=O)N3)C(C)SCC(NC2=O)C(=O)NC(CC2=C[NH+]=CN2)C(=O)N1)C(C)CC)C(C)C)C(=O)NC(CCCC[NH3+])C(=O)[O-]
- H(+) (MNXM1; mnx:PROTON), H, charge 1, SMILES [H+]
- ADP (MNXM40333; chebi:456216), C10H12N5O10P2, charge -3, SMILES NC1=NC=NC2=C1N=CN2[C@@H]1O[C@H](COP(=O)([O-])OP(=O)([O-])[O-])[C@@H](O)[C@H]1O
- phosphate (MNXM9; chebi:43474), HO4P, charge -2, SMILES [H]OP(=O)([O-])[O-]
- ATP (MNXM3; chebi:30616), C10H12N5O13P3, charge -4, SMILES NC1=NC=NC2=C1N=CN2[C@@H]1O[C@H](COP(=O)([O-])OP(=O)([O-])OP(=O)([O-])[O-])[C@@H](O)[C@H]1O
- H2O (WATER; mnx:WATER), H2O, charge 0, SMILES [H]O[H]

The same reaction in each source database:
- ModelSEED: H2O [inside] + ATP [inside] + nisin [inside] = ADP [inside] + Phosphate [inside] + H+ [inside] + nisin [outside]

Names: xenobiotic-transporting ATPase; 3.6.3.44-RXN.ce.metaexp.CPD-12301_CPD-12301; ATP phosphohydrolase (steroid-exporting); ATP phosphohydrolase (xenobiotic-exporting); MDR protein; P-glycoprotein; PDR protein; multidrug-resistance protein; pleiotropic-drug-resistance protein; steroid-transporting ATPase
EC numbers: 3.6.3.44 (Transferred entry: 7.6.2.2)
Source identifiers: ModelSEED rxn18709
MetaNetX MNXR175012
